Automatic matches of the figure's words to Homo sapiens gene names (unchecked): TF, SLC7A11, SLC3A2, GPX4

Caption: Ferroptosis pathway. Ferroptosis can be initiated through Tf endocytosis linked to TfR1. Ferric iron (also stored in ferritin) is released from the TfR1 complex and reduced to ferrous iron that can be stored in ferritin or remain into the cytoplasm as a labile iron pool (LIP). LIP is composed mainly by Fe2+, which can generate ROS through Fenton reaction and lipid peroxidation. Ferroptosis is inhibited by GPX4, which depends on GSH, synthesized via the entry of cystine into the cell by the system xc−.
Paper: Alteration of Iron Concentration in Alzheimer’s Disease as a Possible Diagnostic Biomarker Unveiling Ferroptosis. Eleonora Ficiarà, et al. Int J Mol Sci. 2021 May;22(9):4479. PMC8123284, F3
Pathway figure: Alteration of Iron Concentration in Alzheimer’s Disease as a Possible Diagnostic Biomarker Unveiling Ferroptosis
